Organism: Homo sapiens

Complexes listed under this subunit:
1. [this subunit] x3 [PDB; PDB:2vd5, PDB:1wt6]

Subunit: DMPK